Enzyme: PPP2R5C
Organism: Homo sapiens
Modification: phosphorylation
Protein name: Serine/threonine-protein phosphatase 2A 56 kDa regulatory subunit gamma isoform

Substrates and sites (the sources may list a subunit or partner of the modifying enzyme):
- ATF1: Ser36 [SIGNOR; PMID 20730097]; Ser38 [SIGNOR; PMID 20730097]; Ser41 [SIGNOR; PMID 20730097]; Ser44 [SIGNOR; PMID 20730097]
- TP53: Thr55 [SIGNOR; PMID 17245430]